Organism: Homo sapiens

Ligands in cell-cell communication lists:
PENK (Proenkephalin-A): listed by Baccin 2019 (via LIANA), NicheNet v2
ADM (Pro-adrenomedullin): listed by NicheNet v2
CORT (Cortistatin): listed by NicheNet v2

Receptor: MRGPRX4
Protein name: Mas-related G protein-coupled receptor member X4